Pathway figure: Comparison of HK signal transduction systems from plants and bacteria
Paper: Engineering key components in a synthetic eukaryotic signal transduction pathway. Mauricio S Antunes, et al. Mol Syst Biol. 2009;5:270-270. PMC2694678, F1

Caption: Comparison of HK signal transduction systems from plants and bacteria. Ligands bind to the extracellular domain of transmembrane HKs and activate a cytoplasmic kinase domain. A phospho-relay (His → Asp in bacteria or His → Asp → His → Asp in plants) transmits the signal to DNA. Both systems can be defined as perceiving an input stimulus (input layer), transmitting the signal (transmission layer), and bringing about a response (response layer), but use different numbers of components. In simple bacterial systems (right panel), two proteins (HK and RRs) function in three layers. In plants (left panel), cytokinin responses involve multiple components that are each encoded by multigene families in these three layers. AHK, arabidopsis histidine kinase; AHP, arabidopsis histidine phosphotransfer protein; CK, cytokinin; HK, histidine kinase; H, histidine residue; D, aspartate residue; P, phosphate group; CRF, cytokinin response factor; ARR, Arabidopsis response regulator; A, bacterial HK ligand.
